Trp_leader regulon
Salmonella typhimurium LT2, RegPrecise 3

Biological process: Tryptophan biosynthesis
Regulator family: RF00513
Regulog: Trp_leader - Enterobacteriales
Regulator type: RNA regulatory element
Size: 5 genes in 1 operons
Method: comparative genomics reconstruction; positions are relative to the first gene's start codon

Regulated operons:
- trpE-trpGD-trpC-trpB-trpA. Element: ACGGTTGGTGGCGCA... at -117 (score 82.7). Genes: trpE (STM1723): Anthranilate synthase, aminase component (EC 4.1.3.27); trpGD (STM1724): Anthranilate synthase, amidotransferase component (EC 4.1.3.27) / Anthranilate phosphoribosyltransferase (EC 2.4.2.18) # TrpAb/TrpB; trpC (STM1725): Indole-3-glycerol phosphate synthase (EC 4.1.1.48) / Phosphoribosylanthranilate isomerase (EC 5.3.1.24); trpB (STM1726): Tryptophan synthase beta chain (EC 4.2.1.20); trpA (STM1727): Tryptophan synthase alpha chain (EC 4.2.1.20).
